Reaction: diphosphate + (1S,5S)-beta-pinene = (2E)-geranyl phosphate
Not balanced or not checked.
Compounds:
- diphosphate (MNXM11; chebi:33019), HO7P2, charge -3, SMILES [H]OP(=O)([O-])OP(=O)([O-])[O-]
- (1S,5S)-beta-pinene (MNXM734447; chebi:28359), C10H16, charge 0, SMILES C=C1CC[C@H]2C[C@@H]1C2(C)C
- (2E)-geranyl phosphate (MNXM731876; chebi:88107), C10H17O4P, charge -2, SMILES CC(C)=CCC/C(C)=C/COP(=O)([O-])[O-]

The same reaction in each source database:
- ModelSEED: (E)-geranyl phosphate = PPi + beta-Pinene

Names: RXN-5107; reac_804

Source identifiers: ModelSEED rxn39099
MetaNetX MNXR182708
